EC 5.3.1.21: corticosteroid side-chain-isomerase (BRENDA)
Reaction: 11-deoxycorticosterone = 20-Hydroxy-3-oxopregn-4-en-21-al
Class: Isomerases > Intramolecular oxidoreductases > Interconverting aldoses and ketoses, and related compounds
Synonyms: Isomerase, corticosteroid sidechain, Corticosteroid side chain isomerase, CSC isomerase, 11-deoxycorticosterone ketol-isomerase

Protein in Mus musculus: studied in [Iohan 1984, Monder 1991, Marandici 1990a]
Substrates and products in Mus musculus: 11-Deoxycorticosterone -> 20-Hydroxy-3-oxopregn-4-en-21-al [Iohan 1984, Monder 1991, Marandici 1990a]
Metals and ions in Mus musculus: Co2+ (stimulates) [Iohan 1984, Monder 1991]; Ni2+ (stimulates) [Iohan 1984, Monder 1991]
Activators (+) in Mus musculus: 2,2'-dipyridyl (increases activity) [Iohan 1984]; cyanide (increases activity) [Iohan 1984]
Inhibitors (-) in Mus musculus: 8-hydroxychinoline [Iohan 1984]; Dithizone [Iohan 1984]
Source tissue in Mus musculus: liver [Iohan 1984]; blood (erythrocytes show the highest activity, plasma low, and white blood cells low but highly variable levels of enzyme, circulating isomerase is derived in part from tissue sources and is in part an intrinsic blood enzyme) [Monder 1991]; brain [Marandici 1990a]; epididymis [Marandici 1990a]; heart [Marandici 1990a]; kidney (high activity) [Marandici 1990a]; liver (high activity) [Marandici 1990a]; lung [Marandici 1990a]; muscle [Marandici 1990a]; pancreas [Marandici 1990a]; prostate gland [Marandici 1990a]; seminal vesicle [Marandici 1990a]; testis [Marandici 1990a]; thymus [Marandici 1990a]
Purification in Mus musculus: partial [Iohan 1984]

Protein in Rattus norvegicus: studied in [Monder 1991, Marandici 1990b]
Substrates and products in Rattus norvegicus: 11-Deoxycorticosterone -> 20-Hydroxy-3-oxopregn-4-en-21-al [Monder 1991, Marandici 1990b]; 17alpha-Hydroxy-11-deoxycorticosterone -> 17alpha,20-Dihydroxy-3-oxopregn-4-en-21-al [Marandici 1990b]; Corticosterone -> 11beta,20-Dihydroxy-3-oxopregn-4-en-21-al [Marandici 1990b]
Metals and ions in Rattus norvegicus: Co2+ (stimulates) [Monder 1991, Marandici 1990b]; Ni2+ (stimulates) [Monder 1991, Marandici 1990b]
Localisation in Rattus norvegicus: cytosol [Marandici 1990b]
Source tissue in Rattus norvegicus: blood [Monder 1991]; liver [Marandici 1990b]
Post-translational modification in Rattus norvegicus: no glycoprotein [Marandici 1990b]
Subunits in Rattus norvegicus: dimer (2 * 23500, SDS-PAGE) [Marandici 1990b]
Molecular weight in Rattus norvegicus: 23500 Da (2 * 23500, SDS-PAGE) [Marandici 1990b]; 44000 Da (gel filtration) [Marandici 1990b]
pH optimum in Rattus norvegicus: 7-9.6 (acetate/phosphate buffer) [Marandici 1990b]
Thermal stability in Rattus norvegicus: 25 °C (30 min, stable) [Marandici 1990b]; 58 °C (10 min, about 20% loss of activity) [Marandici 1990b]; 65 °C (10 min, about 45% loss of activity) [Marandici 1990b]; 100 °C (60 s, complete loss of activity) [Marandici 1990b]
Storage in Rattus norvegicus: 0-4°C, 0.01 M sodium phosphate, pH 7.0, less than 10% loss of activity after 6 months [Marandici 1990b]

Protein in Mesocricetus auratus: studied in [Martin 1977, Monder 1980, Senciall 1993]
Reaction and mechanism in Mesocricetus auratus: 11-Deoxycorticosterone = 20-hydroxy-3-oxopregn-4-en-21-al (the reversible interconversion of the ketol and aldol forms of the corticosteroid side chain is accompanied by epimerization at position 20 and 21) [Monder 1980]
Substrates and products in Mesocricetus auratus: 11-Deoxycorticosterone -> 20-Hydroxy-3-oxopregn-4-en-21-al [Martin 1977, Senciall 1993]; 11-Deoxycorticosterone -> 20-Hydroxy-3-oxopregn-4-en-21-al (the reversible interconversion of the ketol and aldol forms of the corticosteroid side chain is accompanied by epimerization at position 20 and 21) [Monder 1980]; 20beta-Hydroxy-3-oxopregn-4-en-21-al -> 20alpha-Hydroxy-3-oxopregn-4-en-21-al [Monder 1980]
Metals and ions in Mesocricetus auratus: Co2+ (stimulates) [Martin 1977]; Fe2+ (stimulates) [Martin 1977]
Inhibitors (-) in Mesocricetus auratus: 1,10-phenanthroline [Martin 1977]; Ag+ (weak) [Martin 1977]; Cu2+ (weak) [Martin 1977]; EDTA (reactivation by Co2+, Fe2+, Mo5+) [Martin 1977]; Hg2+ (weak) [Martin 1977]; PCMB (weak) [Martin 1977]
KM in Mesocricetus auratus: 0.0038 mM for 11-deoxycorticosterone [Martin 1977]
Source tissue in Mesocricetus auratus: liver [Martin 1977, Monder 1980, Senciall 1993]
Molecular weight in Mesocricetus auratus: 389000 Da (gel filtration) [Martin 1977]
pH optimum in Mesocricetus auratus: 8-9 [Martin 1977]

Protein in Bos taurus: cow [Monder 1991]
Substrates and products in Bos taurus: 11-Deoxycorticosterone -> 20-Hydroxy-3-oxopregn-4-en-21-al [Monder 1991]
Metals and ions in Bos taurus: Co2+ (no effect) [Monder 1991]; Ni2+ (no effect) [Monder 1991]
Source tissue in Bos taurus: blood [Monder 1991]

Protein in Cavia porcellus / Gallus gallus: studied in [Monder 1991]
Substrates and products in Cavia porcellus / Gallus gallus: 11-Deoxycorticosterone -> 20-Hydroxy-3-oxopregn-4-en-21-al [Monder 1991]
Metals and ions in Cavia porcellus / Gallus gallus: Co2+ (stimulates) [Monder 1991]; Ni2+ (stimulates) [Monder 1991]
Source tissue in Cavia porcellus / Gallus gallus: blood [Monder 1991]

Protein in Equus caballus / Sus scrofa: studied in [Monder 1991]
Substrates and products in Equus caballus / Sus scrofa: 11-Deoxycorticosterone -> 20-Hydroxy-3-oxopregn-4-en-21-al [Monder 1991]
Metals and ions in Equus caballus / Sus scrofa: Co2+ (no effect) [Monder 1991]; Ni2+ (no effect) [Monder 1991]
Source tissue in Equus caballus / Sus scrofa: blood [Monder 1991]

Protein in Oryctolagus cuniculus: studied in [Monder 1991, Senciall 1993]
Substrates and products in Oryctolagus cuniculus: 11-Deoxycorticosterone -> 20-Hydroxy-3-oxopregn-4-en-21-al [Monder 1991, Senciall 1993]
Inhibitors (-) in Oryctolagus cuniculus: Co2+ [Monder 1991]; Ni2+ [Monder 1991]
Source tissue in Oryctolagus cuniculus: liver [Senciall 1993]

Protein in Ovis aries: studied in [Monder 1991]
Substrates and products in Ovis aries: 11-Deoxycorticosterone -> 20-Hydroxy-3-oxopregn-4-en-21-al [Monder 1991]
Inhibitors (-) in Ovis aries: Co2+ [Monder 1991]; Ni2+ [Monder 1991]
Source tissue in Ovis aries: blood [Monder 1991]

Protein in Canis lupus familiaris: studied in [Monder 1991]
Substrates and products in Canis lupus familiaris: 11-Deoxycorticosterone -> 20-Hydroxy-3-oxopregn-4-en-21-al [Monder 1991]
Inhibitors (-) in Canis lupus familiaris: Co2+ [Monder 1991]; Ni2+ [Monder 1991]

Protein in Homo sapiens: studied in [Monder 1991]
Substrates and products in Homo sapiens: 11-Deoxycorticosterone -> 20-Hydroxy-3-oxopregn-4-en-21-al [Monder 1991]
Source tissue in Homo sapiens: blood [Monder 1991]

References:
[Martin 1977] Martin, K.O.; Oh, S.W.; Lee, H.J.; Monder, C. Studies on 21-3H-labeled corticosteroids: evidence for isomerization of the ketol side chain of 11-deoxycorticosterone by a hamster liver (1977), Biochemistry, 16, 3803-3809.
[Iohan 1984] Iohan, F.; Monder, C. Stimulation of mouse liver corticosteroid side chain isomerase by cobaltous and nickelous ions: evidence for an endogenous inhibitor of isomerase activity (1984), Arch. Biochem. Biophys., 230, 440-445.
[Monder 1980] Monder, C.; Martin, K.O.; Bogumil, J. Presence of epimerase activity in hamster liver corticosteroid side chain isomerase (1980), J. Biol. Chem., 255, 7192-7198.
[Monder 1991] Monder, C.M; Marandici, A. Corticosteroid side-chain isomerase in the circulatory system (1991), Steroids, 56, 12-16.
[Marandici 1990a] Marandici, A.; Monder, C. Corticosteroid side-chain isomerase in mouse organs: kinetic and immunologic studies (1990), Steroids, 55, 516-521.
[Marandici 1990b] Marandici, A.; Monder, C. Purification and characterization of corticosteroid side chain isomerase (1990), Biochemistry, 29, 1147-1154.
[Senciall 1993] Senciall, I.R.; Rahal, S. Corticosteroid side chain oxidations - 3. Evidence for isomerization and direct oxidation reactions in the formation of steroid 21-oic acids by rabbit liver cytosol (1993), J. Steroid Biochem. Mol. Biol., 44, 305-313.